Pathway: selenocysteinyl-tRNA(Sec) biosynthesis
Organism: Bradyrhizobium diazoefficiens (strain JCM 10833 / BCRC 13528 / IAM 13628 / NBRC 14792 / USDA 110)

Class: Aminoacyl-tRNA biosynthesis

Sub-pathway: L-seryl-tRNA(Sec) from L-serine and tRNA(Sec)
Step 1 of 1: Serine--tRNA ligase, gene serS (bll4748), UniProt Q89L00, EC 6.1.1.11
  tRNA(Ser) + L-serine + ATP = L-seryl-tRNA(Ser) + AMP + diphosphate + H(+) [RHEA:12292]
  tRNA(Sec) + L-serine + ATP = L-seryl-tRNA(Sec) + AMP + diphosphate + H(+) [RHEA:42580]
  Location: Cytoplasm
  Function: Catalyzes the attachment of serine to tRNA(Ser). Is also able to aminoacylate tRNA(Sec) with serine, to form the misacylated tRNA L-seryl-tRNA(Sec), which will be further converted into selenocysteinyl-tRNA(Sec).
  Evidence for the pathway: by sequence model
